# Nestor-Guillermo progeria syndrome
KEGG disease H01883
Category: Inherited metabolic disorder

Nestor-Guillermo progeria syndrome (NGPS) is a new hereditary progeroid syndrome characterized by early onset and slow progression of symptoms including poor growth, lipoatrophy, pseudosenile facial appearance, and normal cognitive development. In contrast to other progeria syndromes, NGPS is associated with a longer lifespan and higher risk for developing severe skeletal abnormalities. Recently, a mutation in the BANF1 gene was identified as the genetic basis of NGPS. This mutation was described to cause instability in the BANF1 protein, causing a disruption of the nuclear envelope structure.

[Genes]
* BANF1 (barrier to autointegration nuclear assembly factor 1)

[Classification]
* Human diseases in ICD-11 classification > 20 Developmental anomalies > Multiple developmental anomalies or syndromes > LD2B  Syndromes with premature ageing appearance as a major feature

[Comment]
* See also H00601 Hutchinson-Gilford progeria syndrome, H00076 Cockayne syndrome, and H01733 Werner syndrome.

[Cross-references]
* ICD-11: LD2B
* MeSH: D011371
* OMIM: 614008

[References]
* Cabanillas R et al. Nestor-Guillermo progeria syndrome: a novel premature aging condition with early onset and chronic development caused by BANF1 mutations. Am J Med Genet A 155A:2617-25 (2011) doi:10.1002/ajmg.a.34249
* Paquet N et al. Nestor-Guillermo Progeria Syndrome: a biochemical insight into Barrier-to-Autointegration Factor 1, alanine 12 threonine mutation. BMC Mol Biol 15:27 (2014) doi:10.1186/s12867-014-0027-z
* Fisher HG et al. An additional case of Nestor-Guillermo progeria syndrome diagnosed in early childhood. Am J Med Genet A 182:2399-2402 (2020) doi:10.1002/ajmg.a.61777
